Kinetic measurements of one enzymatic reaction
Rhodococcus erythropolis: NDMA-dependent alcohol dehydrogenase (EC 1.1.99.36).
  forward direction; rate law Allosteric feedback inhibition; pH 7, 20 °C; Vmax/Km(2-Phenylpropanol) 450 s^-1 g^-1, concentration(Veratryl alcohol) 0.001 M, Km(2-Phenylpropanol) 8.8e-05 M, Vmax 3.967e-05 mol s^-1 g^-1

Reaction: Veratryl alcohol + 2-Phenylpropionaldehyde <-> Veratraldehyde + 2-Phenylpropanol (SABIO-RK)